Organism: Streptococcus gordonii str. Challis substr. CH1
Source: RegPrecise 3
Regulator type: RNA regulatory element
Size: 2 genes in 1 operons
Method: comparative genomics reconstruction; positions are relative to the first gene's start codon

Regulated operons:
- COG4894-alaS. Element: ATGAAATGGTGAGAA... at -200 (score 53.6). Genes: COG4894 (SGO_1571): hypothetical protein; alaS (SGO_1570): Alanyl-tRNA synthetase (EC 6.1.1.7).

Regulon: T-box(Ala) regulon
Biological process: Amino acid metabolism
Effector: Ala-tRNA
Regulator family: RF00230
Regulog: T-box(Ala) - Streptococcaceae
